EC 1.2.3.13: 4-hydroxyphenylpyruvate oxidase (BRENDA)
Reaction: 2 4-hydroxyphenylpyruvate + O2 = 2 4-hydroxyphenylacetate + 2 CO2
Class: Oxidoreductases > Acting on the aldehyde or oxo group of donors > With oxygen as acceptor
BRENDA pathways: tyrosine metabolism
KEGG pathways: Tyrosine metabolism
MetaCyc pathways: L-tyrosine degradation II; L-tyrosine degradation IV (to 4-methylphenol)

Protein in Arthrobacter globiformis: studied in [Blakley 1977]
Natural substrates and products in Arthrobacter globiformis: 4-hydroxyphenylpyruvate + O2 -> 4-hydroxyphenylacetate + CO2 [Blakley 1977]
Substrates and products in Arthrobacter globiformis: glyoxylate + O2 -> CO2 + CO2 (19% of the activity compared to 4-hydroxyphenylpyruvate as substrate) [Blakley 1977]; phenylpyruvate + O2 -> phenylacetate + CO2 (84% of the activity compared to 4-hydroxyphenylpyruvate as substrate) [Blakley 1977]
Cofactors in Arthrobacter globiformis: FAD (optimal activity at 10 nM, can not be replaced by NAD+, NADP+ or FMN) [Blakley 1977]; thiamine diphosphate (optimal activity at 0.004 mM, absolute requirement) [Blakley 1977]
Metals and ions in Arthrobacter globiformis: Mg2+ (optimal activity at 0.01 mM) [Blakley 1977]; Mn2+ (optimal activity at 0.01 mM) [Blakley 1977]
Activators (+) in Arthrobacter globiformis: 2-mercaptoethanol [Blakley 1977]; cysteine [Blakley 1977]; dithiothreitol [Blakley 1977]; GSH (optimal activity at 0.002 mM, can be replaced by 2-mercaptoethanol, cysteine or dithiothreitol) [Blakley 1977]
Inhibitors (-) in Arthrobacter globiformis: EDTA (potent inhibitor, other metal chelators ineffective) [Blakley 1977]
Source tissue in Arthrobacter globiformis: culture condition:L-tyrosine-grown cell [Blakley 1977]
pH optimum in Arthrobacter globiformis: 7.5 [Blakley 1977]
Thermal stability in Arthrobacter globiformis: 10% loss of activity per h [Blakley 1977]
Stability in Arthrobacter globiformis: stabilizing effects of activity with ammonium sulfate, NaCl, Na2SO4 or MgSO4 [Blakley 1977]
Storage in Arthrobacter globiformis: -20°C, ammonium sulfate precipitation or crude extract, 4 weeks [Blakley 1977]

Natural substrates and products in Arthrobacter globiformis PRL W15: 4-hydroxyphenylpyruvate + O2 -> 4-hydroxyphenylacetate + CO2 [Blakley 1977]
Substrates and products in Arthrobacter globiformis PRL W15: glyoxylate + O2 -> CO2 + CO2 (19% of the activity compared to 4-hydroxyphenylpyruvate as substrate) [Blakley 1977]; phenylpyruvate + O2 -> phenylacetate + CO2 (84% of the activity compared to 4-hydroxyphenylpyruvate as substrate) [Blakley 1977]

References:
[Blakley 1977] Blakley, E.R. The catabolism of L-tyrosine by an Arthrobacter sp. (1977), Can. J. Microbiol., 23, 1128-1139.